RHEA:30719: propanoyl-CoA + acetyl-CoA = 2-methyl-3-oxobutanoyl-CoA + CoA

Left side:
- propanoyl-CoA [propionyl-CoA(4−)]: CHEBI:57392; formula C24H36N7O17P3S, charge -4; SMILES CCC(=O)SCCNC(=O)CCNC(=O)[C@H](O)C(C)(C)COP(=O)([O-])OP(=O)([O-])OC[C@H]1O[C@@H](n2cnc3c(N)ncnc32)[C@H](O)[C@@H]1OP(=O)([O-])[O-]
- acetyl-CoA [acetyl-CoA(4−)]: CHEBI:57288; formula C23H34N7O17P3S, charge -4; SMILES CC(=O)SCCNC(=O)CCNC(=O)[C@H](O)C(C)(C)COP(=O)([O-])OP(=O)([O-])OC[C@H]1O[C@@H](n2cnc3c(N)ncnc32)[C@H](O)[C@@H]1OP(=O)([O-])[O-]
Right side:
- 2-methyl-3-oxobutanoyl-CoA [2-methylacetoacetyl-CoA(4−)]: CHEBI:57335; formula C26H38N7O18P3S, charge -4; SMILES CC(=O)C(C)C(=O)SCCNC(=O)CCNC(=O)[C@H](O)C(C)(C)COP(=O)([O-])OP(=O)([O-])OC[C@H]1O[C@@H](n2cnc3c(N)ncnc32)[C@H](O)[C@@H]1OP(=O)([O-])[O-]
- CoA [coenzyme A(4−)]: CHEBI:57287; formula C21H32N7O16P3S, charge -4; SMILES CC(C)(COP(=O)([O-])OP(=O)([O-])OC[C@H]1O[C@@H](n2cnc3c(N)ncnc32)[C@H](O)[C@@H]1OP(=O)([O-])[O-])[C@@H](O)C(=O)NCCC(=O)NCCS
Reaction SMILES (left to right): CCC(=O)SCCNC(=O)CCNC(=O)[C@H](O)C(C)(C)COP(=O)([O-])OP(=O)([O-])OC[C@H]1O[C@@H](N2C=NC3=C2N=CN=C3N)[C@H](O)[C@@H]1OP(=O)([O-])[O-].CC(=O)SCCNC(=O)CCNC(=O)[C@H](O)C(C)(C)COP(=O)([O-])OP(=O)([O-])OC[C@H]1O[C@@H](N2C=NC3=C2N=CN=C3N)[C@H](O)[C@@H]1OP(=O)([O-])[O-]>>CC(=O)C(C)C(=O)SCCNC(=O)CCNC(=O)[C@H](O)C(C)(C)COP(=O)([O-])OP(=O)([O-])OC[C@H]1O[C@@H](N2C=NC3=C2N=CN=C3N)[C@H](O)[C@@H]1OP(=O)([O-])[O-].CC(C)(COP(=O)([O-])OP(=O)([O-])OC[C@H]1O[C@@H](N2C=NC3=C2N=CN=C3N)[C@H](O)[C@@H]1OP(=O)([O-])[O-])[C@@H](O)C(=O)NCCC(=O)NCCS
Status: approved, chemically balanced.
Cross-references: Reactome R-HSA-70844.7; KEGG R00927

Enzymes curated in Swiss-Prot (9 proteins, 8 organisms):
- Homo sapiens (Human): ACAT1, Acetyl-CoA acetyltransferase, mitochondrial (P24752; physiological direction left-to-right and right-to-left; experimental; PMID:17371050)
- Bos taurus (Bovine): ACAT1, Acetyl-CoA acetyltransferase, mitochondrial (Q29RZ0; physiological direction left-to-right and right-to-left; by similarity)
- Danio rerio (Zebrafish) (Brachydanio rerio): acat1, Acetyl-CoA acetyltransferase, mitochondrial (Q6AZA0; physiological direction left-to-right and right-to-left; by similarity)
- Macaca fascicularis (Crab-eating macaque) (Cynomolgus monkey): ACAT1, Acetyl-CoA acetyltransferase, mitochondrial (Q8HXY6; physiological direction left-to-right and right-to-left; by similarity)
- Mus musculus (Mouse): Acat1, Acetyl-CoA acetyltransferase, mitochondrial (Q8QZT1; physiological direction left-to-right and right-to-left; by similarity)
- Rattus norvegicus (Rat): Acat1, Acetyl-CoA acetyltransferase, mitochondrial (P17764; physiological direction left-to-right and right-to-left; by similarity)
- Xenopus laevis (African clawed frog): acat1-b, Acetyl-CoA acetyltransferase B, mitochondrial (Q6GN02; physiological direction left-to-right and right-to-left; by similarity); acat1-a, Acetyl-CoA acetyltransferase A, mitochondrial (Q6NU46; physiological direction left-to-right and right-to-left; by similarity)
- Xenopus tropicalis (Western clawed frog) (Silurana tropicalis): acat1, Acetyl-CoA acetyltransferase, mitochondrial (Q5BKN8; physiological direction left-to-right and right-to-left; by similarity)

Literature: PMID:17371050
